Pathway: glycolysis
Organism: Desulfotalea psychrophila (strain LSv54 / DSM 12343)

Class: Carbohydrate degradation

Sub-pathway: D-glyceraldehyde 3-phosphate and glycerone phosphate from D-glucose
Step 2 of 4: Glucose-6-phosphate isomerase, gene pgi (DP0796), UniProt Q6AQ48, EC 5.3.1.9
  alpha-D-glucose 6-phosphate = beta-D-fructose 6-phosphate [RHEA:11816]
  Location: Cytoplasm
  Evidence for the pathway: by sequence model

Sub-pathway: pyruvate from D-glyceraldehyde 3-phosphate
Step 2 of 5: Phosphoglycerate kinase, gene pgk (DP0101), UniProt Q6AS45, EC 2.7.2.3
  (2R)-3-phosphoglycerate + ATP = (2R)-3-phospho-glyceroyl phosphate + ADP [RHEA:14801]
  Location: Cytoplasm
  Evidence for the pathway: by sequence model
Step 4 of 5: Enolase, gene eno (DP1799), UniProt Q6AM97, EC 4.2.1.11
  (2R)-2-phosphoglycerate = phosphoenolpyruvate + H2O [RHEA:10164]
  Cofactors: Mg(2+)
  Location: Cytoplasm. Secreted. Cell surface
  Evidence for the pathway: by sequence model
